iNRG857_1313: Glyoxylate Metabolism
Organism: Escherichia coli O83:H1 str. NRG 857C
4 reactions and 4 genes.

1. Glyoxalate carboligase (GLXCL), EC 4.1.1.47
   2 Glyoxylate + H+ → 2-Hydroxy-3-oxopropanoate + CO2  (cytosol)
   Genes: NRG857_02400
   Rhea 10138, 10139; KEGG R00013; MetaNetX MNXR100303

2. Glycerate kinase (GLYCK), EC 2.7.1.31
   ATP + (R)-Glycerate → 3-Phospho-D-glycerate + ADP + H+  (cytosol)
   Genes: NRG857_02430
   Rhea 23518, 23519; KEGG R01514; MetaNetX MNXR100328

3. Glycolate dehydrogenase (NAD) (GLYCLTDx), EC 1.1.1.79, 1.1.1.26, 1.1.1.29
   Glyoxylate + H+ + NADH → Glycolate + NAD+  (cytosol)
   Genes: NRG857_17690 or NRG857_04980
   Rhea 18231, 18230; KEGG R00717; MetaNetX MNXR100331

4. Glycolate dehydrogenase (NADP) (GLYCLTDy), EC 1.1.1.79
   Glyoxylate + H+ + NADPH → Glycolate + NADP+  (cytosol)
   Genes: NRG857_04980 or NRG857_17690
   Rhea 10995, 10994; KEGG R00465; MetaNetX MNXR100332

Genes: NRG857_02400, NRG857_02430, NRG857_17690, NRG857_04980